Pathway figure: NFKB in Aging and Disease
Paper: NF-κB in Aging and Disease. Jeremy S. Tilstra, et al. Aging Dis. 2011 Dec;2(6):449-465. PMC3295063, Figure 2
Text mining of the figure suggests these Homo sapiens genes: FADD, MYD88, ZAP70, TRAF2, TRADD, LCK, ACR, BCL10, TRAF6, ATM

Caption: The IKK complex (NEMO, IKK1 (IKKα), and IKK2 (IKKβ)) can be activated by numerous stimuli and via shared signaling components. Extracellular receptors bind to their ligands and signal via TRAF/RIP/NIK molecules leading to phosphorylation of IKK subunits, which subsequently phosphorylate IκBα and lead to its ubiquitination and proteosomal degredation. This then releases NF-κB into the nucleus where it acts as a transcription factor. In addition, ATM responds to DNA damage and can also activate the IKK complex. (Figure adapted from [, , ])
